ZFP64: innate immunity interactions
Curated in InnateDB. Organism: Homo sapiens.

- BYSL interacts with ZFP64 (physical association). two hybrid, PMID 25416956
- ZFP64 interacts with RELA (physical association). coimmunoprecipitation, epithelial cell, embryonic kidney cell line, PMID 23857586